Type: protein
Organism: Homo sapiens

Curated causal relations that act on it:
1. PCDHA10 (Protocadherin alpha-10) up-regulates the activity of [this protein] by binding.
  Evidence (PMID 16697637; Homo sapiens, central nervous system): The clustered protocadherins comprise the largest subfamily of the cadherin superfamily and are predominantly expressed in the nervous system. Pcdh-alpha proteins interact with beta1-integrin to promote cell adhesion. They also form oligomers with Pcdh-gamma proteins at the same membrane sites.
2. PCDHA2 (Protocadherin alpha-2) up-regulates the activity of [this protein] by binding.
  Evidence (PMID 16697637; Homo sapiens, central nervous system): The clustered protocadherins comprise the largest subfamily of the cadherin superfamily and are predominantly expressed in the nervous system. Pcdh-alpha proteins interact with beta1-integrin to promote cell adhesion. They also form oligomers with Pcdh-gamma proteins at the same membrane sites.

Regulated entity: PCDHGA10
Identifier: Q9Y5H3
Protein name: Protocadherin gamma-A10